MNXR111314: malonyl-CoA:isoflavone-7-O-beta-D-glucoside 6''-O-malonyltransferase

Reaction: malonyl-CoA (MNXM1106093) + daidzein 7-O-beta-D-glucoside (MNXM1108151) + H(+) (MNXM1) = CoA (MNXM727276) + malonyldaidzin (MNXM7507)
Mass and charge balanced.
Compounds:
- malonyl-CoA (MNXM1106093; chebi:57384), C24H33N7O19P3S, charge -5, SMILES CC(C)(COP(=O)([O-])OP(=O)([O-])OC[C@H]1O[C@@H](N2C=NC3=C2N=CN=C3N)[C@H](O)[C@@H]1OP(=O)([O-])[O-])[C@@H](O)C(=O)NCCC(=O)NCCSC(=O)CC(=O)[O-]
- daidzein 7-O-beta-D-glucoside (MNXM1108151; chebi:42202), C21H20O9, charge 0, SMILES O=C1C(C2=CC=C(O)C=C2)=COC2=CC(O[C@@H]3O[C@H](CO)[C@@H](O)[C@H](O)[C@H]3O)=CC=C12
- H(+) (MNXM1; mnx:PROTON), H, charge 1, SMILES [H+]
- CoA (MNXM727276; chebi:57287), C21H32N7O16P3S, charge -4, SMILES CC(C)(COP(=O)([O-])OP(=O)([O-])OC[C@H]1O[C@@H](N2C=NC3=C2N=CN=C3N)[C@H](O)[C@@H]1OP(=O)([O-])[O-])[C@@H](O)C(=O)NCCC(=O)NCCS
- malonyldaidzin (MNXM7507; chebi:80371), C24H22O12, charge 0, SMILES O=C(O)CC(=O)OC[C@H]1O[C@@H](OC2=CC=C3C(=O)C(C4=CC=C(O)C=C4)=COC3=C2)[C@H](O)[C@@H](O)[C@@H]1O
EC numbers: 2.3.1.115 (isoflavone-7-O-beta-glucoside 6''-O-malonyltransferase)

The same reaction in each source database:
- KEGG R07721 (malonyl-CoA:isoflavone-7-O-beta-D-glucoside 6''-O-malonyltransferase): Daidzin + Malonyl-CoA <=> Malonyldaidzin + CoA
- MetaCyc RXN-3585: malonyl-CoA + daidzin => malonyldaidzin + coenzyme A
- ModelSEED rxn07535 (malonyl-CoA:isoflavone-7-O-beta-D-glucoside 6''-O-malonyltransferase; R07721; malonyl-CoA:isoflavone-7-O-beta-D-glucoside 6"-O-malonyltransferase): Malonyl-CoA + Daidzin = CoA + Malonyldaidzin
